Process by which feline parvovirus (FPV) infects cells and induces metabolic regulation This schematic diagram systematically presents the process of feline parvovirus (FPV) infecting cells and inducing metabolic regulation
The role of glycerophospholipid metabolism in feline parvovirus infected CRFK cells. Zhen Sun, et al. Front Microbiol. 2025;16(NA). PMC12411486, F8

The process by which feline parvovirus (FPV) infects cells and induces metabolic regulation This schematic diagram systematically presents the process of feline parvovirus (FPV) infecting cells and inducing metabolic regulation. First, in the cell infection stage, FPV sequentially undergoes binding to cell receptors, endosomal encapsulation, endosomal escape, and uncoating. Subsequently, transcription and transgene translation occur, and at the same time, it triggers the reprogramming of lipid and carbohydrate metabolism in host cells. Next, through the metabolic analysis and verification process, samples of infected cells are collected and detected using liquid chromatography mass spectrometry technology. The relative abundance of metabolites is presented via mass to charge ratio (m/z) peak diagrams. Differential metabolite heatmaps are used for cluster analysis to screen core pathways, and then bar charts are employed to verify the abundance differences of key metabolites such as glycerophospholipids, anchoring the regulatory effect of infection on metabolic pathways. Finally, focusing on the glycerophospholipid metabolism regulatory network, it shows that lipoproteins enter cells via receptors to provide raw materials, enzymes such as AGPAT and LPIN mediate phospholipid synthesis and transformation, and metabolic intermediates activate the PKC-ERK1/2 pathway to regulate the release of pro-inflammatory factors, forming a “virus metabolism immunity” interaction. This reveals the mechanism by which FPV hijacks the host’s glycerophospholipid metabolism to support its own replication and affect cell functions [Created in BioRender. Hou, Y. (2025) https://BioRender.com/el3ej9c]

Automatic matches of the figure's words to Homo sapiens gene names (unchecked): MSR1, GATM, CES1, EPHX2, PC, DGAT1, UPP1, MRFAP1L2, UPRT, JUN, JUNB, JUND
